Scheme for the intracellular renal RAS on the nuclear membrane
Review: Novel roles of nuclear angiotensin receptors and signaling mechanisms. TanYa M. Gwathmey, et al. Am J Physiol Regul Integr Comp Physiol. 2012 Mar 1;302(5):R518-R530. PMC3311515, F1

Scheme for the intracellular renal RAS on the nuclear membrane. Renin cleaves the precursor angiotensinogen to ANG I, which is subsequently processed to ANG II by angiotensin-converting enzyme (ACE). ANG II binds to the AT1 receptor (AT1R) subtype to stimulate intranuclear Ca2+ and phosphoinositol 3 kinase (PI3K) and PKC that increases reactive oxygen species (O2−, H2O2) by activation of NAD(P)H oxidase. ANG II is hydrolyzed by ACE2 to ANG-(1–7) that binds to the AT7/Mas receptor to stimulate the formation of nitric oxide (NO) by activation of endothelial NO synthase (eNOS). Generation of NO may complex with superoxide (O2−) or stimulates soluble guanylate cyclase (sGC) to form cGMP within the nucleus. ANG-(1–7) may potentially stimulate a nuclear phosphatase (PTP) to attenuate kinase activation and inhibit the ANG II-AT1-reactive oxygen species (ROS) pathway. Although not depicted in the figure, ANG II also binds to the nuclear AT2 receptor subtype and stimulates NO formation.

Candidate Homo sapiens genes, from OCR of the figure and alias matching: ACE, ACE2, AR
